Nicotine
Caenorhabditis elegans, Comparative Toxicogenomics Database, MeSH D009538

Nicotine results in increased expression of mRNA:
- acr-11, acr-14, acr-15, acr-16, acr-20, acr-21, acr-6, acr-7, lev-1, lev-8, unc-29, unc-38 (PMID 25530353)
- egl-10, egl-44, hlh-14, oxi-1, ric-3, unc-103, unc-50, unc-68 (PMID 23735997)

Nicotine results in decreased expression of mRNA:
- acr-17, acr-2, acr-3, acr-5, unc-63 (PMID 25530353)
- old-1, sod-1 (PMID 23735997)
